L-phenylalanine biosynthesis in Mycobacterium leprae (strain TN)

Class: Amino-acid biosynthesis

Sub-pathway: phenylpyruvate from prephenate
Step 1 of 1: Prephenate dehydratase, gene pheA (ML0078), UniProt Q9CDC4, EC 4.2.1.51
  prephenate + H(+) = 3-phenylpyruvate + CO2 + H2O [RHEA:21648]
